MNXR194009: reaction in the MetaNetX namespace

Reaction: PMF (MNXM01) [side 1] + alpha-D-GalA-(1->3)-alpha-D-GalA-(1->3)-beta-D-GlcNAc-(1->4)-[beta-D-Gal-(1->3)]-alpha-D-GalNAc-PP-undecaprenol (MNXM1132682) [side 2] = PMF (MNXM01) [side 2] + alpha-D-GalA-(1->3)-alpha-D-GalA-(1->3)-beta-D-GlcNAc-(1->4)-[beta-D-Gal-(1->3)]-alpha-D-GalNAc-PP-undecaprenol (MNXM1132682) [side 1]
Mass and charge balanced. Transport between compartments.
Compounds:
- PMF (MNXM01; mnx:PMF), H, charge 1, SMILES [H+]
- alpha-D-GalA-(1->3)-alpha-D-GalA-(1->3)-beta-D-GlcNAc-(1->4)-[beta-D-Gal-(1->3)]-alpha-D-GalNAc-PP-undecaprenol (MNXM1132682; metacycM:CPD-24001), C89H140N2O34P2, charge -4, SMILES CC(=O)N[C@H]1[C@@H](OP(=O)([O-])OP(=O)([O-])OC/C=C(/C)CC/C=C(/C)CC/C=C(/C)CC/C=C(/C)CC/C=C(/C)CC/C=C(/C)CC/C=C(/C)CC/C=C(/C)CC/C=C(/C)CC/C=C(/C)CCC=C(C)C)O[C@H](CO)[C@H](O[C@@H]2O[C@H](CO)[C@@H](O)[C@H](O[C@@H]3O[C@H](C(=O)[O-])[C@H](O)[C@H](O[C@H]4O[C@H](C(=O)[O-])[C@H](O)[C@H](O)[C@H]4O)[C@H]3O)[C@H]2NC(C)=O)[C@@H]1O[C@@H]1O[C@H](CO)[C@H](O)[C@H](O)[C@H]1O
EC numbers: 7.5.99.a

The same reaction in each source database:
- MetaCyc TRANS-RXN-429: alpha-D-GalA-(1->3)-alpha-D-GalA-(1->3)-beta-D-GlcNAc-(1->4)-[beta-D-Gal-(1->3)]-alpha-D-GalNAc-PP-undecaprenol [inside] + H+ [outside] => alpha-D-GalA-(1->3)-alpha-D-GalA-(1->3)-beta-D-GlcNAc-(1->4)-[beta-D-Gal-(1->3)]-alpha-D-GalNAc-PP-undecaprenol [outside] + H+ [inside]
